# hsa-miR-4632-5p

Organism: Mus musculus
Source: miRTarBase
Content: experimentally tested microRNA to target interactions; genes are those of the organism named

Weak evidence from HITS-CLIP聽, PMID 24038734 (1):
Hmox1
